Organism: Geobacillus stearothermophilus (Bacillus stearothermophilus)

Member: Uronate isomerase, gene uxaC, UniProt Q9ZFL8, EC 5.3.1.12
  D-glucuronate = D-fructuronate [RHEA:13049]
  aldehydo-D-galacturonate = keto-D-tagaturonate [RHEA:27702]
Member: Mannonate dehydratase, gene uxuA, UniProt Q9ZFL7, EC 4.2.1.8
  D-mannonate = 2-dehydro-3-deoxy-D-gluconate + H2O [RHEA:20097]
  Cofactors: Fe(2+), Mn(2+)

Pathway: pentose and glucuronate interconversion (carbohydrate metabolism) in Geobacillus stearothermophilus (Bacillus stearothermophilus).
